RHEA:35123: L-alanyl-D-glutamate(out) + H(+)(out) = L-alanyl-D-glutamate(in) + H(+)(in)

Left side:
- L-alanyl-D-glutamate [L-alanyl-D-glutamate(1−)] (outside): CHEBI:61395; formula C8H13N2O5, charge -1; SMILES C[C@H]([NH3+])C(=O)N[C@H](CCC(=O)[O-])C(=O)[O-]
- H(+) [hydron] (outside): CHEBI:15378; formula H, charge 1; SMILES [H+]
Right side:
- L-alanyl-D-glutamate [L-alanyl-D-glutamate(1−)] (inside): CHEBI:61395; formula C8H13N2O5, charge -1; SMILES C[C@H]([NH3+])C(=O)N[C@H](CCC(=O)[O-])C(=O)[O-]
- H(+) [hydron] (inside): CHEBI:15378; formula H, charge 1; SMILES [H+]
Reaction SMILES (left to right): C[C@H]([NH3+])C(=O)N[C@H](CCC(=O)[O-])C(=O)[O-].[H+]>>C[C@H]([NH3+])C(=O)N[C@H](CCC(=O)[O-])C(=O)[O-].[H+]
Status: approved, transport across a membrane, chemically balanced.

Literature: PMID:19703419
